Type: complex
Organism: Homo sapiens

Targets:
[this complex] up-regulates DNA_replication (phenotype) (indirect). PMID 24043831

Regulator: DNA polymerase alpha:primase complex
Identifier: SIGNOR-C262
Members: POLA1, POLA2, DNA primase complex